Caption: Model for carbon metabolism and energy conservation in M. thermoacetica. The RuMP cycle (blue), EMP pathway (purple) and Wood–Ljungdahl pathway (green) are necessary for growth on pentoses, hexoses, and C1 gases, respectively. Abbreviations of the different metabolites are as follows: THF, tetrahydrofolate; X5P, xylulose-5-p; E4P, erythrose-4-P; S7P, sedoheptulose 7-P; G3P, glyceraldehyde-3-P; FDP, fructose 1, 6-diphosphate; PEP, phosphoenolpyruvate; PRPP, 5-phosphoribosyl 1-pyrophosphate. Ech, energy-converting hydrogenase complex; HydABC, FeFe-hydrogenase; NfnAB, NADH-dependent reduced ferredoxin: NADP oxidoreductase
Paper: Thermophilic Moorella thermoacetica as a platform microorganism for C1 gas utilization: physiology, engineering, and applications. Dechen Jia, et al. Bioresour Bioprocess. 2023 Dec;10(1):61. PMC10992200, F1
Pathway figure: Thermophilic Moorella thermoacetica as a platform microorganism for C1 gas utilization: physiology, engineering, and applications
